TFE3 (transcription factor binding to IGHM enhancer 3)
Homo sapiens, PhosphoSitePlus regulatory sites

Protein type: DNA-binding; Oncoprotein; Transcription factor
UniProt: P19532

Modified sites with a known effect (2):
- S246 phosphorylation: PTGSAPNsPMALLTI | domain MITF_TFEB_C_3_N | function: intracellular localization | PMID 32662822
- S321 phosphorylation: PAITVSNsCPAELPN | function: activity, induced; intracellular localization | process: autophagy, inhibited; transcription, inhibited; cell growth, altered | PMID 26813791; 29149494; 29945972
